Pathway figure: Selectin-Mediated Signaling—Shedding Light on the Regulation of Integrin Activity in Neutrophils
Paper: Selectin-Mediated Signaling—Shedding Light on the Regulation of Integrin Activity in Neutrophils. Anika Cappenberg, et al. Cells. 2022 Apr;11(8):1310. PMC9025114, F3
Automatic matches of the figure's words to Homo sapiens gene names (unchecked): SRC, SYK, BTK, PLCG2, RAC1, SKAP2, ICAM1
Automatic matches of the figure's words to Mus musculus gene names (unchecked): Src, Syk, Btk, Plcg2, Rac1, Skap2

Caption: Inside-out signaling cascade in neutrophils induced by selectin–ligand binding. Selectin-binding to P-selectin glycoprotein ligand-1 (PSGL-1) on the neutrophil surface, elicits a specific intracellular signaling pathway resulting in affinity activation of lymphocyte-function-associated antigen-1 (LFA-1). Downstream of selectin-PSGL-1-ligation, several signaling molecules including kinases, adapter proteins, and GTPases are activated. The complex signaling machinery results in conformational changes of LFA-1 from a bent conformation with low ligand binding affinity to an extended conformation with intermediate ligand binding affinity. Extended LFA-1 is able to bind ICAM-1 on the endothelial surface, promoting the transition from neutrophil rolling to slow rolling.
